A biochemical reaction

## Equation
N1-Acetylspermidine + Oxygen + H2O <=> Putrescine + 3-Acetamidopropanal + Hydrogen peroxide

## Compounds
H2O (C00001, H2O)
Oxygen (C00007, O2)
Hydrogen peroxide (C00027, H2O2)
Putrescine (C00134, C4H12N2)
N1-Acetylspermidine (C00612, C9H21N3O)
3-Acetamidopropanal (C18170, C5H9NO2)

## Substrate-product pairs
Putrescine / N1-Acetylspermidine (RC00053)
N1-Acetylspermidine / 3-Acetamidopropanal (RC00225)
Oxygen / Hydrogen peroxide (RC02755)

This reaction is N1-acetylspermidine:oxygen oxidoreductase (3-acetamidopropanal-forming).
KEGG reaction R09074

## Enzymes
N1-acetylpolyamine oxidase (EC 1.5.3.13)
non-specific polyamine oxidase (EC 1.5.3.17)

## Orthologs
N1-acetylpolyamine oxidase (PAOX, K00308): human PAOX
polyamine oxidase (FMS1, K13367): budding yeast FMS1

## Cross-references
RHEA: 25815
